Reaction: D-glyceraldehyde 3-phosphate (MNXM1372045) + NADP(+) (MNXM5) + phosphate (MNXM9) = 1,3-biphosphoglycerate (MNXM733153) + NADPH (MNXM738702)
Not balanced or not checked.
Compounds:
- D-glyceraldehyde 3-phosphate (MNXM1372045; chebi:59776), C3H5O6P, charge -2, SMILES O=C[C@H](O)COP(=O)([O-])[O-]
- NADP(+) (MNXM5; chebi:58349), C21H25N7O17P3, charge -3, SMILES NC(=O)C1=CC=C[N+]([C@@H]2O[C@H](COP(=O)([O-])OP(=O)([O-])OC[C@H]3O[C@@H](N4C=NC5=C4N=CN=C5N)[C@H](OP(=O)([O-])[O-])[C@@H]3O)[C@@H](O)[C@H]2O)=C1
- phosphate (MNXM9; chebi:43474), HO4P, charge -2, SMILES [H]OP(=O)([O-])[O-]
- 1,3-biphosphoglycerate (MNXM733153; seedM:cpd16119)
- NADPH (MNXM738702; chebi:57783), C21H26N7O17P3, charge -4, SMILES NC(=O)C1=CN([C@@H]2O[C@H](COP(=O)([O-])OP(=O)([O-])OC[C@H]3O[C@@H](N4C=NC5=C4N=CN=C5N)[C@H](OP(=O)([O-])[O-])[C@@H]3O)[C@@H](O)[C@H]2O)C=CC1

The same reaction in each source database:
- ModelSEED: NADPH + H+ + 1,3-biphosphoglycerate = NADP + Phosphate + Glyceraldehyde3-phosphate

Names: rbs_7

Source identifiers: ModelSEED rxn11025
MetaNetX MNXR152131
